hsa-miR-1468-5p
Homo sapiens, DIANA-TarBase

Experimentally supported targets (19):
- ASH1L (ASH1 like histone lysine methyltransferase)
- DSC2 (desmocollin 2)
- EEA1 (early endosome antigen 1)
- EIF3B (eukaryotic translation initiation factor 3 subunit B)
- FAM120A (family with sequence similarity 120 member A)
- FEM1B (fem-1 homolog B)
- GABARAPL2 (GABA type A receptor associated protein like 2)
- GPATCH2 (G-patch domain containing 2)
- GTF3A (general transcription factor IIIA)
- MAP3K2 (mitogen-activated protein kinase kinase kinase 2)
- MAP7D3 (MAP7 domain containing 3)
- NDUFAF3 (NADH:ubiquinone oxidoreductase complex assembly factor 3)
- NFYB (nuclear transcription factor Y subunit beta)
- PCLO (piccolo presynaptic cytomatrix protein)
- PLEKHG3 (pleckstrin homology and RhoGEF domain containing G3)
- PTEN (phosphatase and tensin homolog)
- TEP1 (telomerase associated protein 1)
- ZC3H13 (zinc finger CCCH-type containing 13)
- ZNF766 (zinc finger protein 766)
